SynGO synapse annotation of Calb1
GO-CAM causal activity model. Organism: Rattus norvegicus.
Rationale: The paper is describing the expression pattern of Ca2+ binding proteins in the calyx of Held synapse using conventional immunostaining. The calyx of Held is a giant synapse where a clear separation of can be made between the pre and postsynaptic compartments using standard confocal microscopy. Figure 6 describes the results of a double immuostaining for Rab3 (a presynaptic marker) and calbindin. The staining for calbindin is restricted to the postsynaptic compartment, diffused (Fig. 6A), and does not co-localize with the Rab3 staining (Figure 6B,C). 1/7/2017 Pim Cytosolic localization is inferred from the diffuse staining of the protein.. Experimental description: 'Figure 6... Results from double-labelling of an MNTB section from a P10 rat, incubated with anti Rab-3A and anti-CB antibodies, are shown.'

Annotated activities:
1. activity of Calb1 [confocal microscopy, immunodetection assay: PMID 15355314]
   occurs in: postsynaptic cytosol (part of calyx of Held) [PMID 15355314]

Gene products: Calb1